Pathway figure: Schematic overview on carbohydrate and protein degradation pathways based on enzymes predicted from the P
Paper: Proteiniphilum saccharofermentans str. M3/6T isolated from a laboratory biogas reactor is versatile in polysaccharide and oligopeptide utilization as deduced from genome-based metabolic reconstructions. Geizecler Tomazetto, et al. Biotechnol Rep (Amst). 2018 Jun;18:e00254-e00254. PMC5993710, Fig. 3

Caption: Schematic overview on carbohydrate and protein degradation pathways based on enzymes predicted from the P. saccharofermentans str. M3/6T genome sequence. Intracellular and extracellular reactions are separated by the cell envelope. Names in blue denote the hemicellulose polysaccharides. The following intracellular metabolic pathways are shown: glycolysis, pentose phosphate pathway, central pyruvate metabolism and the tricarboxylic acid cycle (TCA). Arrows symbolize enzymatic reactions. Crossed red arrows mark enzymatic reactions for which corresponding enzymes were not predicted in the P. saccharofermentans str. M3/6T genome. Green metabolites represent fermentation pathway end-products (acetate, propionate, isovalerate, formate, and molecular hydrogen). Abbreviations: Asp, aspartic acid; Gln, glutamine; His, histidine; Ile, isoleucine; Leu, leucine; Thr, threonine; Val, valine; OPT, Oligopeptide Transporter Family proteins; ABC, ABC transporter; SSS, Solute-Sodium Symporter Family proteins; MFS, Major Facilitator Superfamily proteins; NP, no prediction.
